MNXR177765: RXN0-748.c

Reaction: GDP + 2 H(+) + Reduced-NrdH-Proteins = dGDP + Oxidized-NrdH-Proteins + H2O
Mass and charge balanced.
Compounds:
- GDP (MNXM1103285; chebi:58189), C10H12N5O11P2, charge -3, SMILES NC1=NC2=C(N=CN2[C@@H]2O[C@H](COP(=O)([O-])OP(=O)([O-])[O-])[C@@H](O)[C@H]2O)C(=O)N1
- H(+) (MNXM1; mnx:PROTON), H, charge 1, SMILES [H+]
- Reduced-NrdH-Proteins (MNXM738117; seedM:cpd28071), C10H14N5O4S2*4, charge -1, SMILES [*]NC(=O)C(C[S-])NC(=O)C([*])NC(=O)C([*])NC(=O)C(C[S-])[NH2+][*]
- dGDP (MNXM436; chebi:58595), C10H12N5O10P2, charge -3, SMILES NC1=NC2=C(N=CN2[C@H]2C[C@H](O)[C@@H](COP(=O)([O-])OP(=O)([O-])[O-])O2)C(=O)N1
- Oxidized-NrdH-Proteins (MNXM733041; seedM:cpd27745), C10H14N5O4S2*4, charge 1, SMILES [*]NC(=O)C1CSSCC([NH2+][*])C(=O)NC([*])C(=O)NC([*])C(=O)N1
- H2O (WATER; mnx:WATER), H2O, charge 0, SMILES [H]O[H]
EC numbers: 1.17.4.-

The same reaction in each source database:
- ModelSEED rxn26476 (RXN0-748.c): GDP + Reduced-NrdH-Proteins = H2O + dGDP + Oxidized-NrdH-Proteins
- ModelSEED rxn33334 (RXN0-748; rxn1443_p): GDP + Reduced-NrdH-Proteins = H2O + dGDP + Oxidized-NrdH-Proteins
